Ceramides
organism not stated, Comparative Toxicogenomics Database, MeSH D002518

Ceramides results in increased activity of protein:
- PPP2CA (PMID 20224005)

Interactions in context:
- APP protein modified form promotes the reaction [[Lipopolysaccharides co-treated with IFNG protein] results in increased abundance of Ceramides] (PMID 15223066)
- Vitamin E inhibits the reaction [APP protein modified form promotes the reaction [[Lipopolysaccharides co-treated with IFNG protein] results in increased abundance of Ceramides]] (PMID 15223066)
- SMPD1 protein affects the reaction [FASLG protein results in increased abundance of Ceramides] (PMID 20061541)
- SPHK1 protein affects the abundance of Ceramides (PMID 21500096)
- SPHK1 protein results in increased metabolism of Ceramides (PMID 21500096)
- [SPHK1 protein results in increased metabolism of Ceramides] which results in increased chemical synthesis of sphingosine 1-phosphate (PMID 21500096)
- 8-bromocyclic GMP inhibits the reaction [TNF protein results in increased abundance of Ceramides] (PMID 10792026)
- fumonisin B1 inhibits the reaction [TNF protein results in increased abundance of Ceramides] (PMID 10792026)
- RV 538 promotes the reaction [TNF protein results in increased abundance of Ceramides] (PMID 10792026)
- [S-Nitroso-N-Acetylpenicillamine results in increased abundance of Nitric Oxide] inhibits the reaction [TNF protein results in increased abundance of Ceramides] (PMID 10792026)
- TNF protein results in increased abundance of Ceramides (PMID 10792026)
- tricyclodecane-9-yl-xanthogenate inhibits the reaction [TNF protein results in increased abundance of Ceramides] (PMID 10792026)
- [RV 538 results in decreased activity of UGCG protein] which results in decreased abundance of Ceramides (PMID 21500096)
- UGCG protein results in increased metabolism of Ceramides (PMID 21500096)
- [UGCG protein results in increased metabolism of Ceramides] which results in increased chemical synthesis of Glucosylceramides (PMID 21500096)

Effects on cell and tissue processes:
- [Ceramides results in increased activity of PPP2CA protein] which results in decreased positive regulation of protein serine/threonine kinase activity (PMID 20224005)
